An enzyme

Name of this enzyme: Transferred to 2.5.1.153
EC 3.1.7.9
Class: Hydrolases > Acting on ester bonds > Diphosphoric-monoester hydrolases

[Comment]
* Transferred entry: isotuberculosinol synthase. Now known to be partial activity of EC 2.5.1.153, adenosine tuberculosinyltransferase.

[History]
* EC 3.1.7.9 created 2011, deleted 2020
